Pathway: L-lysine biosynthesis via DAP pathway
Organism: Actinobacillus pleuropneumoniae serotype 7 (strain AP76)

Class: Amino-acid biosynthesis

Sub-pathway: (S)-tetrahydrodipicolinate from L-aspartate
Step 3 of 4: 4-hydroxy-tetrahydrodipicolinate synthase, gene dapA (APP7_0958), UniProt B3GXP5, EC 4.3.3.7
  L-aspartate 4-semialdehyde + pyruvate = (2S,4S)-4-hydroxy-2,3,4,5-tetrahydrodipicolinate + H2O + H(+) [RHEA:34171]
  Location: Cytoplasm
  Function: Catalyzes the condensation of (S)-aspartate-beta-semialdehyde [(S)-ASA] and pyruvate to 4-hydroxy-tetrahydrodipicolinate (HTPA).
  Evidence for the pathway: by sequence model
Step 4 of 4: 4-hydroxy-tetrahydrodipicolinate reductase, gene dapB (APP7_0724), UniProt B3H1A7, EC 1.17.1.8
  (S)-2,3,4,5-tetrahydrodipicolinate + NAD(+) + H2O = (2S,4S)-4-hydroxy-2,3,4,5-tetrahydrodipicolinate + NADH + H(+) [RHEA:35323]
  (S)-2,3,4,5-tetrahydrodipicolinate + NADP(+) + H2O = (2S,4S)-4-hydroxy-2,3,4,5-tetrahydrodipicolinate + NADPH + H(+) [RHEA:35331]
  Location: Cytoplasm
  Function: Catalyzes the conversion of 4-hydroxy-tetrahydrodipicolinate (HTPA) to tetrahydrodipicolinate.
  Evidence for the pathway: by sequence model

Sub-pathway: LL-2,6-diaminopimelate from (S)-tetrahydrodipicolinate (succinylase route)
Step 3 of 3: Succinyl-diaminopimelate desuccinylase, gene dapE (APP7_1961), UniProt B3H2U3, EC 3.5.1.18
  N-succinyl-(2S,6S)-2,6-diaminopimelate + H2O = (2S,6S)-2,6-diaminopimelate + succinate [RHEA:22608]
  Cofactors: Zn(2+), Co(2+)
  Function: Catalyzes the hydrolysis of N-succinyl-L,L-diaminopimelic acid (SDAP), forming succinate and LL-2,6-diaminopimelate (DAP), an intermediate involved in the bacterial biosynthesis of lysine and meso-diaminopimelic acid, an essential component of bacterial cell walls.
  Evidence for the pathway: by sequence model

Sub-pathway: DL-2,6-diaminopimelate from LL-2,6-diaminopimelate
Step 1 of 1: Diaminopimelate epimerase, gene dapF (APP7_1592), UniProt B3GYL3, EC 5.1.1.7
  (2S,6S)-2,6-diaminopimelate = meso-2,6-diaminopimelate [RHEA:15393]
  Location: Cytoplasm
  Evidence for the pathway: by sequence model
